Regulon: Aave_3515 regulon
Organism: Delftia acidovorans SPH-1
Source: RegPrecise 3
Regulator type: Transcription factor
Size: 10 genes in 2 operons
Method: comparative genomics reconstruction; positions are relative to the first gene's start codon
Regulator family: GntR/Others
Regulator locus tag: Daci_5735
Regulog: Aave_3515 - Comamonadaceae

Regulated operons:
Operon Daci_5732-COG3181-Daci_5734-Aave_3515
  Sites: TTTTGTTCAACAAAA at -266 (score 3.4); GGATATTGAACATCC at -127 (score 3.3)
  Daci_5732: Extracellular ligand-binding receptor
  COG3181 (Daci_5733): hypothetical protein
  Daci_5734: aromatic amino acid beta-eliminating lyase/threonine aldolase
  Aave_3515 (Daci_5735): Transcriptional regulator, GntR family
Operon COG3819-COG3817-pcp-COG1540-alhAB-alhC
  Sites: GGATGTTCAATATCC at -244 (score 3.3); TTTTGTTGAACAAAA at -105 (score 3.4)
  COG3819 (Daci_5731): integral membrane protein
  COG3817 (Daci_5730): integral membrane protein
  pcp (Daci_5729): Pyrrolidone-carboxylate peptidase (EC 3.4.19.3)
  COG1540 (Daci_5728): Uncharacterized proteins, homologs of lactam utilization protein B
  alhAB (Daci_5727): Putative allophanate hydrolase 2, subunits 1 and 2 fusion (EC 3.5.1.54)
  alhC (Daci_5726): Urea carboxylase (EC 6.3.4.6)
